MNXR131216: sterol 24-C-methyltransferase

Reaction: S-adenosyl-L-homocysteine + Unknown = (S)-S-adenosyl-L-methionine + parkeol
Not balanced or not checked.
Compounds:
- S-adenosyl-L-homocysteine (MNXM1102167; chebi:57856), C14H20N6O5S, charge 0, SMILES NC1=NC=NC2=C1N=CN2[C@@H]1O[C@H](CSCC[C@H]([NH3+])C(=O)[O-])[C@@H](O)[C@H]1O
- Unknown (MNXM1104963; sabiorkM:7)
- (S)-S-adenosyl-L-methionine (MNXM1363766; chebi:142094), C15H23N6O5S, charge 1, SMILES C[S@@+](CC[C@H]([NH3+])C(=O)[O-])C[C@H]1O[C@@H](N2C=NC3=C2N=CN=C3N)[C@H](O)[C@@H]1O
- parkeol (MNXM737669; chebi:63460), C30H50O, charge 0, SMILES CC(C)=CCC[C@@H](C)[C@H]1CC[C@@]2(C)[C@@H]3CC[C@H]4C(C)(C)[C@@H](O)CC[C@]4(C)C3=CC[C@]12C
EC numbers: 2.1.1.41 (sterol 24-C-methyltransferase)

The same reaction in each source database:
- SABIO-RK 12311: S-Adenosyl-L-methionine + Parkeol = Unknown + S-Adenosyl-L-homocysteine
